L-asparagine biosynthesis I

Organisms with evidence: Bos taurus, Escherichia coli K-12 substr. MG1655, Homo sapiens, Rattus norvegicus, Saccharomyces cerevisiae
Source: MetaCyc

Steps:
1. ATP + L-aspartate + L-glutamine + H2O => AMP + diphosphate + L-asparagine + L-glutamate + H+ (EC 6.3.5.4; ASNSYNB-RXN)
   enzyme: asparagine synthetase, gene not recorded
   enzyme: asparagine synthetase [Solanum lycopersicum], encoded by AS1 (Q84N31)
   enzyme: asparagine synthetase [Rattus norvegicus], encoded by Asns (P49088); cofactors: Mg2+; inhibited by CTP, p-chloromercuribenzoate, N-ethylmaleimide, UTP, ITP, diphosphate, D-aspartate, AMP, carbamoyl phosphate, chloride, L-asparagine, GDP, GTP, ADP, iodoacetamide
   enzyme: L-aspartate:L-glutamine amido-ligase (AMP-forming) [Escherichia coli], encoded by asnB (b0674); cofactors: Mg2+; inhibited by adenylyl-imidodiphosphate (competitive), 3-sulfino-L-alanine (competitive), (2S, 3S)-3-methylaspartate (competitive), L-glutamate γ-methyl ester (competitive); located in cytosol
   enzyme: asparagine synthetase [Capsicum annuum], encoded by AS1

Genes (3): AS1, Asns, asnB

Identifier: ASPARAGINE-BIOSYNTHESIS
Pathway class: L-asparagine Biosynthesis
Part of: superpathway of L-asparagine biosynthesis
Linked pathways: L-aspartate -> L-aspartate biosynthesis
Expected taxonomic range: Bacteria; Eukaryota
References: PMID 15039580, 23163

Summary:
In both eukaryotes and prokaryotes, L-asparagine is biosynthesized from L-aspartate by amidation using L-glutamine as an amino group donor. In some organisms, including Escherichia coli K-12, a second pathway exists that utilizes ammonia instead (see L-asparagine biosynthesis II).

In Escherichia coli K-12 asparagine synthetase B, encoded by asnB, catalyzes this pathway, while asparagine synthetase A, encoded by asnA, catalyzes the ammonia-dependent reaction. Null mutations in both genes result in asparagine auxotrophy, as does a null mutation only in asnB under conditions of ammonia-limited growth. A null mutation only in asnA has no observable phenotype.

The mammalian asparagine synthetase uses only cellular L-glutamine as amide donor. An archael-type asparagine synthetase has been crystallized [PMID 15039580].

The only known role of L-asparagine is incorporation into proteins [Gottschalk86].
